EC 2.6.1.47: alanine--oxomalonate transaminase

Other names: alanine--oxomalonate aminotransferase; L-alanine-ketomalonate transaminase
Class: Transferases (EC 2.-.-.-) > Transferring nitrogenous groups (EC 2.6.-.-) > Transaminases (EC 2.6.1.-)
Reaction catalysed:
- oxomalonate + L-alanine = aminomalonate + pyruvate
Rhea reactions: oxomalonate + L-alanine = aminomalonate + pyruvate (RHEA:18809)
